TOM1L2
Organism: Homo sapiens
Identifier: Q6ZVM7
Protein name: TOM1-like protein 2

Regulation collected from pathway and interaction resources:
1. AR (Androgen receptor) regulates transcription of TOM1L2 [HTRIdb; PMID 20610535]
2. Binding partners, no direction known: LAPTM5 [HPRD, SPIKE; PMID 15231748]; MYO6 [HINT, IntAct, Lit-BM-17; PMID 23023224, 35271311, 37019113]; TOLLIP [HINT, HuRI, IntAct, Lit-BM-17, SPIKE; PMID 33961781, 35271311, 20936779, 16412388]

Intercellular roles and location: intracellular
NetPath pathways: Epidermal growth factor receptor (EGFR); Fibroblast growth factor-1 (FGF1)